# HrcA regulon

Organism: Polaromonas sp. JS666
Source: RegPrecise 3
Regulator type: Transcription factor
Regulation mode: repressor
Size: 3 genes in 2 operons
Method: comparative genomics reconstruction; positions are relative to the first gene's start codon

Regulated operons:
- groS-groL. Site: TTAGCACTCGATGGTATTGAGTGCTAA at -121 (score 7.2). Genes: groS (Bpro_0760): Heat shock protein 60 family co-chaperone GroES; groL (Bpro_0759): Heat shock protein 60 family chaperone GroEL.
- rpoH. Site: TTAGCACTCTCTCCAATGGAGTGCTAA at -57 (score 7). Genes: rpoH (Bpro_1256): Heat shock response RNA polymerase sigma factor RpoH (Sigma 32).

Biological process: Heat shock response
Effector: Heat shock
Regulator family: HrcA
Regulator locus tag: Bpro_1303
Regulog: HrcA - Comamonadaceae
